Staphylococcus aureus infection (SBML model, repository biomodels-net/path2models)

Organism: Homo sapiens
Annotated as: KEGG hsa05150

Model of “Staphylococcus aureus infection” in “Homo sapiens (human)”
Staphylococcus aureus can cause multiple forms of infections ranging from superficial skin infections to food poisoning and life-threatening infections. The organism has several ways to divert the effectiveness of the immune system: secreting immune modulating proteins that inhibit complement activation and neutrophil chemotaxis or lysis, modulating the sensitivity to cationic antimicrobial peptides (such as defensin) by increasing the positive net charge of its cytoplasmic membrane, and expression of superantigens that prevent development of a normal immune response or cause an emetic response when ingested.
Original Entry
KGML comment: “Creation date: Nov 8, 2010 11:03:55 +0900 (JST)”
KGML version was: 0.71

Compartments: Staphylococcus aureus infection (size 1)

Species
- CFD: symbol qual_CFD; KEGG hsa:1675; GeneID 1675; OMIM:134350; Ensembl ENSG00000197766; UniProt P00746 CFD; hgnc HGNC:2771; EC 3.4.21.46. Original Kegg Entry Description for “CFD, ADIPSIN, ADN, DF, PFD”: complement factor D (adipsin) (EC:3.4.21.46)
- C3: symbol qual_C3; KEGG hsa:718; GeneID 718; OMIM:120700; Ensembl ENSG00000125730; UniProt P01024 C3; hgnc HGNC:1318. Original Kegg Entry Description for “C3, AHUS5, ARMD9, ASP, CPAMD1”: complement component 3
- CFB: symbol qual_CFB; KEGG hsa:629; GeneID 629; OMIM:138470; Ensembl ENSG00000243649; UniProt P00751 CFB; hgnc HGNC:1037; EC 3.4.21.47. Original Kegg Entry Description for “CFB, AHUS4, BF, BFD, CFAB, FB, FBI12, FLJ54899, GBG, H2-Bf, PBF2”: complement factor B (EC:3.4.21.47)
- C5: symbol qual_C5; KEGG hsa:727; GeneID 727; OMIM:120900; Ensembl ENSG00000106804; UniProt P01031 C5; hgnc HGNC:1331. Original Kegg Entry Description for “C5, CPAMD4, FLJ17816, FLJ17822, MGC142298”: complement component 5
- C1S: symbol qual_C1S; KEGG hsa:716; GeneID 716; OMIM:120580; Ensembl ENSG00000182326; UniProt P09871 C1S; hgnc HGNC:1247; EC 3.4.21.42. Original Kegg Entry Description for “C1S, FLJ44757”: complement component 1, s subcomponent (EC:3.4.21.42)
- C1R: symbol qual_C1R; KEGG hsa:715; GeneID 715; OMIM:613785; Ensembl ENSG00000159403; UniProt P00736 C1R; hgnc HGNC:1246; EC 3.4.21.41. Original Kegg Entry Description for “C1R”: complement component 1, r subcomponent (EC:3.4.21.41)
- C1Q: symbol qual_C1Q; KEGG hsa:712; KEGG hsa:713; KEGG hsa:714; GeneID 712; GeneID 713; GeneID 714; OMIM:120550; OMIM:120570. Original Kegg Entry Description for “C1QA”: complement component 1, q subcomponent, A chain Description for “C1QB”: complement component 1, q subcomponent, B chain Description for “C1QC, C1Q-C, C1QG, FLJ27103”: complement component 1, q subcomponent, C chain
- C4A: symbol qual_C4A; KEGG hsa:720; KEGG hsa:721; GeneID 720; GeneID 721; OMIM:120810; OMIM:120820; Ensembl ENSG00000244731; Ensembl ENSG00000224389. Original Kegg Entry Description for “C4A, C4, C4A2, C4A3, C4A4, C4A6, C4S, CO4, CPAMD2, MGC164979, RG”: complement component 4A (Rodgers blood group) Description for “C4B, C4B1, C4B12, C4B2, C4B3, C4B5, C4F, CH, CO4, CPAMD3, FLJ60561, MGC164979”: complement component 4B (Chido blood group)
- C2: symbol qual_C2; KEGG hsa:717; GeneID 717; OMIM:613927; Ensembl ENSG00000166278; UniProt P06681 C2; UniProt Q53HP3; UniProt Q5JP69; UniProt B4DV20 C2. Original Kegg Entry Description for “C2, CO2, DKFZp779M0311”: complement component 2 (EC:3.4.21.43)
- MBL2: symbol qual_MBL2; KEGG hsa:4153; GeneID 4153; OMIM:154545; Ensembl ENSG00000165471; UniProt P11226 MBL2; UniProt Q5SQS3 MBL2; hgnc HGNC:6922. Original Kegg Entry Description for “MBL2, COLEC1, HSMBPC, MBL, MBP, MBP-C, MBP1, MGC116832, MGC116833”: mannose-binding lectin (protein C) 2, soluble
- MASP: symbol qual_MASP; KEGG hsa:10747; KEGG hsa:5648; GeneID 10747; GeneID 5648; OMIM:605102; OMIM:600521; Ensembl ENSG00000009724; Ensembl ENSG00000127241. Original Kegg Entry Description for “MASP2, MAP19, MASP-2, MASP1P1, sMAP”: mannan-binding lectin serine peptidase 2 (EC:3.4.21.104) Description for “MASP1, CRARF, CRARF1, DKFZp686I01199, FLJ26383, MAP1, MASP, MASP3, MAp44, MGC126283, MGC126284, PRSS5, RaRF”: mannan-binding lectin serine peptidase 1 (C4/C2 activating component of Ra-reactive factor) (EC:3.4.21.-)
- C5AR1: symbol qual_C5AR1; KEGG hsa:728; GeneID 728; OMIM:113995; Ensembl ENSG00000197405; UniProt P21730 C5AR1; hgnc HGNC:1338. Original Kegg Entry Description for “C5AR1, C5A, C5AR, C5R1, CD88”: complement component 5a receptor 1
- FPR1: symbol qual_FPR1; KEGG hsa:2357; GeneID 2357; OMIM:136537; Ensembl ENSG00000171051; UniProt P21462 FPR1; hgnc HGNC:3826. Original Kegg Entry Description for “FPR1, FMLP, FPR”: formyl peptide receptor 1
- FMLP: symbol qual_FMLP; KEGG C11596; CHEBI:53490. Original Kegg Entry N-Formyl-L-methionyl-L-leucyl-L-phenylalanine All given names: FMLP N-Formyl-L-methionyl-L-leucyl-L-phenylalanine Formula: C21H31N3O5S
- PLG: symbol qual_PLG; KEGG hsa:5340; GeneID 5340; OMIM:173350; Ensembl ENSG00000122194; UniProt P00747 PLG; UniProt Q5TEH5; hgnc HGNC:9071; EC 3.4.21.7. Original Kegg Entry Description for “PLG, DKFZp779M0222”: plasminogen
- Complement and coagulation cascades: symbol qual_Complement_and_coagulation_cascades; KEGG hsa04610. Original Kegg Entry Complement and coagulation cascades - Homo sapiens (human)
- CFI: symbol qual_CFI; KEGG hsa:3426; GeneID 3426; OMIM:217030; Ensembl ENSG00000205403; UniProt P05156 CFI; UniProt A8K3L0; hgnc HGNC:5394; EC 3.4.21.45. Original Kegg Entry Description for “CFI, AHUS3, C3BINA, C3b-INA, FI, IF, KAF”: complement factor I (EC:3.4.21.45)
- FGG: symbol qual_FGG; KEGG hsa:2266; GeneID 2266; OMIM:134850; Ensembl ENSG00000171557; UniProt P02679 FGG; hgnc HGNC:3694. Original Kegg Entry Description for “FGG”: fibrinogen gamma chain
- FCAR: symbol qual_FCAR; KEGG hsa:2204; GeneID 2204; OMIM:147045; Ensembl ENSG00000186431; UniProt P24071 FCAR; UniProt Q53X39 FCAR; UniProt Q9UEK0 FCAR; UniProt Q92587 FCAR. Original Kegg Entry Description for “FCAR, CD89”: Fc fragment of IgA, receptor for
- FCGR: symbol qual_FCGR; KEGG hsa:2209; KEGG hsa:2212; KEGG hsa:2213; KEGG hsa:2214; KEGG hsa:2215; KEGG hsa:9103; GeneID 2209; GeneID 2212. Original Kegg Entry Description for “FCGR1A, CD64, CD64A, FCRI, FLJ18345, IGFR1”: Fc fragment of IgG, high affinity Ia, receptor (CD64) Description for “FCGR2A, CD32, CD32A, CDw32, FCG2, FCGR2, FCGR2A1, FcGR, IGFR2, MGC23887, MGC30032”: Fc fragment of IgG, low affinity IIa, receptor (CD32) Description for “FCGR2B, CD32, CD32B, FCG2, FCGR2, IGFR2”: Fc fragment of IgG, low affinity IIb, receptor (CD32) Description for “FCGR3A, CD16, CD16A, FCG3, FCGR3, FCGRIII, FCR-10, FCRIII, FCRIIIA, IGFR3”: Fc fragment of IgG, low affinity IIIa, receptor (CD16a) Description for “FCGR3B, CD16, CD16b, FCG3, FCG
- DSG1: symbol qual_DSG1; KEGG hsa:1828; GeneID 1828; OMIM:125670; Ensembl ENSG00000134760; UniProt Q02413 DSG1; hgnc HGNC:3048. Original Kegg Entry Description for “DSG1, CDHF4, DG1, DSG, PPKS1, SPPK1”: desmoglein 1
- T cell receptor signaling pathway: symbol qual_T_cell_receptor_signaling_pathway; KEGG hsa04660; GO:0050852. Original Kegg Entry T cell receptor signaling pathway - Homo sapiens (human)
- HLA-D: symbol qual_HLAD; KEGG hsa:100133583; KEGG hsa:3108; KEGG hsa:3109; KEGG hsa:3111; KEGG hsa:3112; KEGG hsa:3113; KEGG hsa:3115; KEGG hsa:3117. Original Kegg Entry Description for “HLA-DMA, D6S222E, DMA, HLADM, RING6”: major histocompatibility complex, class II, DM alpha Description for “HLA-DMB, D6S221E, RING7”: major histocompatibility complex, class II, DM beta Description for “HLA-DOA, HLA-DNA, HLA-DZA, HLADZ”: major histocompatibility complex, class II, DO alpha Description for “HLA-DOB, DOB, FLJ57033”: major histocompatibility complex, class II, DO beta Description for “HLA-DPA1, DP(W3), DP(W4), HLA-DP1A, HLADP, HLASB, PLT1”: major histocompatibility complex, class II, DP alpha 1 Description for “HLA-DPB1, DPB1, FLJ57621, FLJ610
- CFH: symbol qual_CFH; KEGG hsa:3075; GeneID 3075; OMIM:134370; Ensembl ENSG00000000971; UniProt P08603 CFH; UniProt F8WDX4; hgnc HGNC:4883. Original Kegg Entry Description for “CFH, AHUS1, AMBP1, ARMD4, ARMS1, CFHL3, FH, FHL1, HF, HF1, HF2, HUS, MGC88246”: complement factor H
- C3AR1: symbol qual_C3AR1; KEGG hsa:719; GeneID 719; OMIM:605246; Ensembl ENSG00000171860; UniProt Q16581 C3AR1; UniProt A8K2H7; hgnc HGNC:1319. Original Kegg Entry Description for “C3AR1, AZ3B, C3AR, HNFAG09”: complement component 3a receptor 1
- KRT10: symbol qual_KRT10; KEGG hsa:3858; GeneID 3858; OMIM:148080; Ensembl ENSG00000186395; UniProt P13645 KRT10; hgnc HGNC:6413. Original Kegg Entry Description for “KRT10, BCIE, BIE, CK10, EHK, K10, KPP”: keratin 10
- ICAM1: symbol qual_ICAM1; KEGG hsa:3383; GeneID 3383; OMIM:147840; Ensembl ENSG00000090339; UniProt P05362 ICAM1; hgnc HGNC:5344. Original Kegg Entry Description for “ICAM1, BB2, CD54, P3.58”: intercellular adhesion molecule 1
- ITGB2: symbol qual_ITGB2; KEGG hsa:3689; GeneID 3689; OMIM:600065; Ensembl ENSG00000160255; UniProt P05107 ITGB2; hgnc HGNC:6155. Original Kegg Entry Description for “ITGB2, CD18, LAD, LCAMB, LFA-1, MAC-1, MF17, MFI7”: integrin, beta 2 (complement component 3 receptor 3 and 4 subunit)
- SELP: symbol qual_SELP; KEGG hsa:6403; GeneID 6403; OMIM:173610; Ensembl ENSG00000174175; UniProt P16109 SELP; UniProt Q5R349; UniProt Q6NUL9; hgnc HGNC:10721. Original Kegg Entry Description for “SELP, CD62, CD62P, FLJ45155, GMP140, GRMP, LECAM3, PADGEM, PSEL”: selectin P (granule membrane protein 140kDa, antigen CD62)
- SELPLG: symbol qual_SELPLG; KEGG hsa:6404; GeneID 6404; OMIM:600738; Ensembl ENSG00000110876; UniProt Q14242 SELPLG; UniProt B7Z5C7 SELPLG; hgnc HGNC:10722. Original Kegg Entry Description for “SELPLG, CD162, CLA, PSGL-1, PSGL1”: selectin P ligand
- ITGA: symbol qual_ITGA; KEGG hsa:3683; KEGG hsa:3684; GeneID 3683; GeneID 3684; OMIM:153370; OMIM:120980; Ensembl ENSG00000005844; Ensembl ENSG00000169896. Original Kegg Entry Description for “ITGAL, CD11A, LFA-1, LFA1A”: integrin, alpha L (antigen CD11A (p180), lymphocyte function-associated antigen 1; alpha polypeptide) Description for “ITGAM, CD11B, CR3A, MAC-1, MAC1A, MGC117044, MO1A, SLEB6”: integrin, alpha M (complement component 3 receptor 3 subunit)
- Lipoteichoic acid: symbol qual_Lipoteichoic_acid; KEGG C06042. Original Kegg Entry (sn-Gro-1-P)25->6Glc-alpha1->2Glc-alpha1->3acyl2Gro All given names: Lipoteichoic acid (sn-Gro-1-P)25->6Glc-alpha1->2Glc-alpha1->3acyl2Gro Formula: C92H201O140P25R2
- PTAFR: symbol qual_PTAFR; KEGG hsa:5724; GeneID 5724; OMIM:173393; Ensembl ENSG00000169403; UniProt P25105 PTAFR; UniProt A8K7N8; hgnc HGNC:9582. Original Kegg Entry Description for “PTAFR, PAFR”: platelet-activating factor receptor
- IL10: symbol qual_IL10; KEGG hsa:3586; GeneID 3586; OMIM:124092; Ensembl ENSG00000136634; UniProt P22301 IL10; UniProt Q6FGW4; hgnc HGNC:5962. Original Kegg Entry Description for “IL10, CSIF, IL-10, IL10A, MGC126450, MGC126451, TGIF”: interleukin 10
- B cell receptor signaling pathway: symbol qual_B_cell_receptor_signaling_pathway; KEGG hsa04662; GO:0050853. Original Kegg Entry B cell receptor signaling pathway - Homo sapiens (human)
- FPR: symbol qual_FPR; KEGG hsa:2358; KEGG hsa:2359; GeneID 2358; GeneID 2359; OMIM:136538; OMIM:136539; Ensembl ENSG00000171049; Ensembl ENSG00000187474. Original Kegg Entry Description for “FPR2, ALXR, FMLP-R-II, FMLPX, FPR2A, FPRH1, FPRH2, FPRL1, HM63, LXA4R”: formyl peptide receptor 2 Description for “FPR3, FML2_HUMAN, FMLPY, FPRH1, FPRH2, FPRL2, RMLP-R-I”: formyl peptide receptor 3
- Defensin beta-1: symbol qual_Defensin_beta1; KEGG C16059; KEGG C16060; KEGG C16061; KEGG C16062. Original Kegg Entry Defensin beta-1 Defensin beta-2 Defensin beta-3 Defensin beta-4
- Defensin alpha-1: symbol qual_Defensin_alpha1; KEGG C16054; KEGG C16055; KEGG C16056; KEGG C16057; KEGG C16058. Original Kegg Entry Defensin alpha-1 Defensin alpha-2 Defensin alpha-3 Defensin alpha-4 Defensin alpha-5
- LL-37: symbol qual_LL37; KEGG C18313. Original Kegg Entry LL-37
- undefined: symbol qual_undefined; KEGG hsa:716; KEGG hsa:715; KEGG hsa:712; KEGG hsa:713; KEGG hsa:714. Original Kegg Entry This species is a group, consisting of 3 components: C1S C1R C1Q

Logical rules
- C4A: 
   inputs: undefined (activates)
- C3: 
   inputs: undefined (activates)
- C5: 
   inputs: C3 (activates)
- undefined: 
   inputs: CFD (regulates)
- MASP: 
   inputs: MBL2 (regulates)
- C4A: 
   inputs: MASP (activates)
- C3: 
   inputs: PLG (inhibits)
- C3: 
   inputs: CFI (inhibits)
- undefined: 
   inputs: CFH (inhibits)
- C5AR1: 
   inputs: C5 (activates)
- C3AR1: 
   inputs: C3 (activates)
- FPR: 
   inputs: FMLP (regulates)
- FPR1: 
   inputs: FMLP (regulates)
- undefined: 
   inputs: ICAM1 (regulates)
- SELPLG: 
   inputs: SELP (regulates)
- PTAFR: 
   inputs: Lipoteichoic acid (regulates)
- IL10: 
   inputs: PTAFR (activates)